Regulator: RAG2 (recombination activating 2)
Species: Homo sapiens
Database: CollecTRI2
Regulator class: candidate transcription cofactor
Content: signed links from curated resources and from text mining of abstracts (ExTRI2); counts in brackets are statements of an increase or a decrease

Activated targets (17):
- ATXN1 (ataxin 1): ExTRI2; PMID 35587733
- CCR7 (C-C motif chemokine receptor 7): ExTRI2; PMID 23110142
- CCR9 (C-C motif chemokine receptor 9): ExTRI2; PMID 29434597
- CD2 (CD2 molecule): ExTRI2; PMID 16321440
- CD247 (CD247 molecule): ExTRI2; PMID 34418499
- CD4 (CD4 molecule): ExTRI2; PMID 9469431
- CD69 (CD69 molecule): ExTRI2; PMID 21602176
- CD86 (CD86 molecule): ExTRI2; PMID 23110142
- CXCL3 (C-X-C motif chemokine ligand 3): ExTRI2; PMID 36988516
- IL2RA (interleukin 2 receptor subunit alpha): ExTRI2; PMID 16321440
- IL7R (interleukin 7 receptor): ExTRI2; PMID 21750145
- PDPN (podoplanin): ExTRI2; PMID 35587733
- PTCRA (pre T cell antigen receptor alpha): ExTRI2; PMID 10233677
- RAG1 (recombination activating 1): ExTRI2 (3 up, 1 down); PMID 25745109, 10446057, 25847946, 30545902, 28213501, 34644584, 8666930, 15173209
- REG1B (regenerating family member 1 beta): ExTRI2 (2 up, 0 down); PMID 23022186
- TCF7 (transcription factor 7): ExTRI2; PMID 33741532
- TRBV20OR9-2 (T cell receptor beta variable 20/OR9-2 (non-functional)): ExTRI2 (3 up, 0 down); PMID 9685494, 11588043, 35401578, 10891452, 24037181, 28783691, 33941655

Repressed targets (43):
- ACTA2 (actin alpha 2, smooth muscle): ExTRI2; PMID 34460131
- ALOX15 (arachidonate 15-lipoxygenase): ExTRI2; PMID 9686614
- BAX (BCL2 associated X, apoptosis regulator): ExTRI2; PMID 9973461
- BCL2 (BCL2 apoptosis regulator): ExTRI2 (0 up, 2 down); PMID 19119184, 9973461
- BCL2L1 (BCL2 like 1): ExTRI2; PMID 19119184
- BDNF (brain derived neurotrophic factor): ExTRI2; PMID 24524915
- CCL17 (C-C motif chemokine ligand 17): ExTRI2; PMID 11465103
- CCL22 (C-C motif chemokine ligand 22): ExTRI2; PMID 11465103
- CCL5 (C-C motif chemokine ligand 5): ExTRI2 (0 up, 3 down); PMID 22447977, 11465103
- CCR4 (C-C motif chemokine receptor 4): ExTRI2; PMID 11465103
- CCR5 (C-C motif chemokine receptor 5): ExTRI2; PMID 11465103
- CD24 (CD24 molecule): ExTRI2; PMID 24706811
- CD274 (CD274 molecule): ExTRI2; PMID 25889536
- CD40 (CD40 molecule): ExTRI2 (0 up, 3 down); PMID 23110142, 7527552, 32341061
- CD46 (CD46 molecule): ExTRI2; PMID 24006442
- CD5 (CD5 molecule): ExTRI2; PMID 15001710
- CDK2 (cyclin dependent kinase 2): ExTRI2; PMID 17608810
- CHIA (chitinase acidic): ExTRI2 (0 up, 2 down); PMID 21345177, 26559808
- CLDN5 (claudin 5): ExTRI2; PMID 9878011
- CTF1 (cardiotrophin 1): ExTRI2 (0 up, 2 down); PMID 9620600
- CXCL10 (C-X-C motif chemokine ligand 10): ExTRI2; PMID 11465103
- CXCL9 (C-X-C motif chemokine ligand 9): ExTRI2; PMID 11465103
- DES (desmin): ExTRI2; PMID 34460131
- DNTT (DNA nucleotidylexotransferase): ExTRI2; PMID 15173209
- FOXP3 (forkhead box P3): ExTRI2 (0 up, 2 down); PMID 21621978, 18390696, 28550203
- HLA-E (major histocompatibility complex, class I, E): ExTRI2; PMID 25920521
- IFNG (interferon gamma): ExTRI2 (4 up, 5 down); PMID 19687195, 35500335, 10377194, 16204645, 15383459, 10820393, 27757318, 16163670
- IL10 (interleukin 10): ExTRI2 (1 up, 1 down); PMID 9723689, 10614778
- IL17A (interleukin 17A): ExTRI2 (2 up, 4 down); PMID 36988516, 24770649, 33119735, 37575027, 26349661
- IL22 (interleukin 22): ExTRI2 (3 up, 3 down); PMID 36988516, 22131335, 24150244, 36275755, 24442439, 35845169
- IL33 (interleukin 33): ExTRI2; PMID 22331917
- IL4 (interleukin 4): ExTRI2 (0 up, 2 down); PMID 10869498, 11174205
- IL5 (interleukin 5): ExTRI2; PMID 15500144
- ITM2A (integral membrane protein 2A): ExTRI2; PMID 10432285
- MPO (myeloperoxidase): ExTRI2; PMID 11430586
- NOS2 (nitric oxide synthase 2): ExTRI2 (0 up, 2 down); PMID 28198364, 19164562
- NR3C1 (nuclear receptor subfamily 3 group C member 1): ExTRI2; PMID 12133953, 12530661
- NT5E (5'-nucleotidase ecto): ExTRI2; PMID 24706811
- PRKDC (protein kinase, DNA-activated, catalytic subunit): ExTRI2; PMID 8944785
- PSMB11 (proteasome subunit beta 11): ExTRI2; PMID 21469133
- TCF3 (transcription factor 3): ExTRI2; PMID 15001710
- TNF (tumor necrosis factor): ExTRI2; PMID 37575027
- TP53 (tumor protein p53): ExTRI2 (1 up, 1 down); PMID 8666950, 17855626

Targets with no sign in the literature, given a positive sign by the database's default rules (22):
- ABCB4 (ATP binding cassette subfamily B member 4): ExTRI2; PMID 29105104
- BCR (BCR activator of RhoGEF and GTPase): ExTRI2; PMID 20709952
- CX3CR1 (C-X3-C motif chemokine receptor 1): ExTRI2; PMID 23564685
- CYSLTR1 (cysteinyl leukotriene receptor 1): ExTRI2; PMID 23688412
- ERG (ETS transcription factor ERG): ExTRI2; PMID 16448544
- GZMA (granzyme A): ExTRI2; PMID 16204645
- HAMP (hepcidin antimicrobial peptide): ExTRI2; PMID 22675442
- HES1 (hes family bHLH transcription factor 1): ExTRI2; PMID 16448544
- IGHD (immunoglobulin heavy constant delta): ExTRI2; PMID 17936034
- ITGAM (integrin subunit alpha M): ExTRI2; PMID 24058922
- KIT (KIT proto-oncogene, receptor tyrosine kinase): ExTRI2; PMID 16448544
- LCK (LCK proto-oncogene, Src family tyrosine kinase): ExTRI2; PMID 7534201
- NOTCH1 (notch receptor 1): ExTRI2; PMID 20852131
- OTC (ornithine transcarbamylase): ExTRI2; PMID 32039406
- PGF (placental growth factor): ExTRI2; PMID 17371983
- PITPNA (phosphatidylinositol transfer protein alpha): ExTRI2; PMID 11160223, 9645603
- TLR4 (toll like receptor 4): ExTRI2; PMID 37685253
- TRAJ60 (T cell receptor alpha joining 60 (pseudogene)): ExTRI2; PMID 23900513, 23169648
- UCP3 (uncoupling protein 3): ExTRI2; PMID 12351640
- WAS (WASP actin nucleation promoting factor): ExTRI2; PMID 18323794
- XRCC5 (X-ray repair cross complementing 5): ExTRI2; PMID 8944785
- XRCC6 (X-ray repair cross complementing 6): ExTRI2; PMID 8944785
